Curated chemical-gene interactions, Comparative Toxicogenomics Database
Organism: Rattus

The compound results in increased expression of mRNA:
- MT1A, MT2A, MT3 (PMID 12692462)

The compound results in decreased expression of mRNA:
- MT3 (PMID 12692462)

Compound: Kainic Acid (MeSH D007608)
